MNXR150155: R08158

Reaction: decanoate (MNXM1043) + ACP (MNXM740696) = Decanoyl-ACP (MNXM728618) + H2O (WATER)
Not balanced or not checked.
Compounds:
- decanoate (MNXM1043; chebi:27689), C10H19O2, charge -1, SMILES CCCCCCCCCC(=O)[O-]
- ACP (MNXM740696; seedM:cpd11493)
- Decanoyl-ACP (MNXM728618; seedM:cpd11474)
- H2O (WATER; mnx:WATER), H2O, charge 0, SMILES [H]O[H]
EC numbers: 3.1.2.-; 3.1.2.14 (oleoyl-[acyl-carrier-protein] hydrolase)

The same reaction in each source database:
- ModelSEED rxn08433 (R08158; decanoyl-[acyl-carrier protein] hydrolase; fatty-acyl-ACP hydrolase; fatty-acyl-ACP hydrolase (n-C10:0)): H2O + Decanoyl-ACP = H+ + Decanoate + ACP
- ModelSEED rxn34719 (fatty-acyl-ACP hydrolase (n-C10:0); R_FA100ACPHi; decanoyl-[acyl-carrier protein] hydrolase; fatty-acyl-ACP hydrolase): H2O + Decanoyl-ACP = H+ + Decanoate + ACP
